GPR161 (Homo sapiens): relations recorded in Comparative Toxicogenomics Database
This database curates links between chemicals and genes. Its gene-to-gene pairs are inferred by rule, often only because both genes are linked to the same chemical, so the cited papers may not show a direct effect.

GPR161 has its expression controlled by NOG [PMID 27188386]; TGFB1 [PMID 30165855].
GPR161 is affected by 17beta-estradiol [PMID 14699072, 30165855]; CGP 52608 [PMID 28238834]; Copper [PMID 20971185]; FR900359 [PMID 37730182]; Lasiocarpine [PMID 32234424]; N(alpha)-methyl-L-tryptophan [PMID 31054353]; N-Nitrosopyrrolidine [PMID 32234424]; Resveratrol [PMID 23557933]; S-(1,2-dichlorovinyl)-L-cysteine [PMID 35811015]; acrolein [PMID 32699268]; aflatoxin B1 [PMID 22100608]; alpha-pinene [PMID 32699268]; benzo[a]pyrene [PMID 27901495, 32234424]; bisphenol A [PMID 20678512, 25181051, 28159858, 30816183, 31601247]; cadmium atom [PMID 21120746]; disodium selenite [PMID 18175754]; dorsomorphin [PMID 27188386]; doxorubicin [PMID 29803840]; entinostat [PMID 26272509, 27188386]; folic acid [PMID 21867686]; ozone [PMID 32699268]; paracetamol [PMID 29067470]; tert-butyl hydroperoxide [PMID 15336504]; trichostatin A [PMID 24935251, 26272509, 27188386]; valproic acid [PMID 21427059, 24935251, 28001369].
GPR161 is affected by volatile organic compound [PMID 32699268].
GPR161 is in a complex with RORA.